phentolamine
Type: synthetic organic, approved drug

Targets:
α1A-adrenoceptor [Adra1a] (antagonist; pKi 8.1; rat; PMID 11331292)
α1A-adrenoceptor [ADRA1A] (antagonist; pKi 8.2-8.3; human; PMID 7651358, 32608144)
α1B-adrenoceptor [ADRA1B] (antagonist; pKi 6.6-7.6; human; PMID 7651358, 32608144)
α1D-adrenoceptor [ADRA1D] (antagonist, inverse agonist; pKi 6.8-7.8; human; PMID 7651358, 32608144)
α2A-adrenoceptor [ADRA2A] (antagonist; pKi 7.3-8.4; human; PMID 1353247, 7908642, 35224877)
α2B-adrenoceptor [ADRA2B] (antagonist; pKi 6.7-8.2; human; PMID 12237261, 35732075)
α2C-adrenoceptor [ADRA2C] (antagonist; pKi 7.6-7.9; human; PMID 2849109, 15655528, 12770928)